MNXR199904: reaction in the MetaNetX namespace

Reaction: diphosphate (MNXM11) + (2S)-4-propylidenepyrrolidine-2-carboxy-adenylate (MNXM1559808) = (2S)-4-propylidenepyrrolidine-2-carboxylate (MNXM1559806) + H(+) (MNXM1) + ATP (MNXM3)
Mass and charge balanced.
Compounds:
- diphosphate (MNXM11; chebi:33019), HO7P2, charge -3, SMILES [H]OP(=O)([O-])OP(=O)([O-])[O-]
- (2S)-4-propylidenepyrrolidine-2-carboxy-adenylate (MNXM1559808; metacycM:CPD-25720), C18H24N6O8P, charge -1, SMILES CC/C=C1\CN[C@H](C(=O)OP(=O)([O-])OC[C@H]2O[C@@H](N3C=NC4=C(N)N=CN=C43)[C@H](O)[C@@H]2O)C1
- (2S)-4-propylidenepyrrolidine-2-carboxylate (MNXM1559806; metacycM:CPD-25718), C8H12NO2, charge -1, SMILES CC/C=C1\CN[C@H](C(=O)[O-])C1
- H(+) (MNXM1; mnx:PROTON), H, charge 1, SMILES [H+]
- ATP (MNXM3; chebi:30616), C10H12N5O13P3, charge -4, SMILES NC1=NC=NC2=C1N=CN2[C@@H]1O[C@H](COP(=O)([O-])OP(=O)([O-])OP(=O)([O-])[O-])[C@@H](O)[C@H]1O

The same reaction in each source database:
- MetaCyc RXN-23233: ATP + (2S)-4-propylidenepyrrolidine-2-carboxylate + H+ => (2S)-4-propylidenepyrrolidine-2-carboxy-adenylate + diphosphate
